Wybutosine-tRNA(Phe) biosynthesis: steps and enzymes across species

Class: tRNA modification. Curated in 23 organisms.

Members:
- tRNA wybutosine-synthesizing protein 4 (EC 2.1.1.290, 2.3.1.231), 14 proteins: 7-[(3S)-3-amino-3-carboxypropyl]wyosine(37) in tRNA(Phe) + S-adenosyl-L-methionine = 7-[(3S)-(3-amino-3-methoxycarbonyl)propyl]wyosine(37) in tRNA(Phe) + S-adenosyl-L-homocysteine; 7-[(3S)-(3-amino-3-methoxycarbonyl)propyl]wyosine(37) in tRNA(Phe) + S-adenosyl-L-methionine + CO2 = wybutosine(37) in tRNA(Phe) + S-adenosyl-L-homocysteine + 2 H(+)
- tRNA wybutosine-synthesizing protein 3 homolog (EC 2.1.1.282), 7 proteins: 4-demethyl-7-[(3S)-3-amino-3-carboxypropyl]wyosine(37) in tRNA(Phe) + S-adenosyl-L-methionine = 7-[(3S)-3-amino-3-carboxypropyl]wyosine(37) in tRNA(Phe) + S-adenosyl-L-homocysteine + H(+)
- tRNA wybutosine-synthesizing protein 2 homolog (EC 2.5.1.114), 6 proteins: 4-demethylwyosine(37) in tRNA(Phe) + S-adenosyl-L-methionine = 4-demethyl-7-[(3S)-3-amino-3-carboxypropyl]wyosine(37) in tRNA(Phe) + S-methyl-5'-thioadenosine + H(+)
- S-adenosyl-L-methionine-dependent tRNA 4-demethylwyosine synthase TYW1 (EC 4.1.3.44), 5 proteins: N(1)-methylguanosine(37) in tRNA(Phe) + pyruvate + S-adenosyl-L-methionine = 4-demethylwyosine(37) in tRNA(Phe) + 5'-deoxyadenosine + L-methionine + CO2 + H2O
- tRNA wybutosine-synthesizing protein 5 (EC 1.14.11.42), 4 proteins: 7-[(3S)-3-amino-3-carboxypropyl]wyosine(37) in tRNA(Phe) + 2-oxoglutarate + O2 = 7-(2-hydroxy-3-amino-3-carboxypropyl)wyosine(37) in tRNA(Phe) + succinate + CO2
- S-adenosyl-L-methionine-dependent tRNA 4-demethylwyosine synthase (EC 4.1.3.44), 4 proteins: N(1)-methylguanosine(37) in tRNA(Phe) + pyruvate + S-adenosyl-L-methionine = 4-demethylwyosine(37) in tRNA(Phe) + 5'-deoxyadenosine + L-methionine + CO2 + H2O
- tRNA wybutosine-synthesizing protein 2/3/4 (EC 2.1.1.282, 2.5.1.114), 2 proteins: 4-demethyl-7-[(3S)-3-amino-3-carboxypropyl]wyosine(37) in tRNA(Phe) + S-adenosyl-L-methionine = 7-[(3S)-3-amino-3-carboxypropyl]wyosine(37) in tRNA(Phe) + S-adenosyl-L-homocysteine + H(+); 4-demethylwyosine(37) in tRNA(Phe) + S-adenosyl-L-methionine = 4-demethyl-7-[(3S)-3-amino-3-carboxypropyl]wyosine(37) in tRNA(Phe) + S-methyl-5'-thioadenosine + H(+)
- tRNA wybutosine-synthesizing protein 2 (EC 2.5.1.114), 2 proteins: 4-demethylwyosine(37) in tRNA(Phe) + S-adenosyl-L-methionine = 4-demethyl-7-[(3S)-3-amino-3-carboxypropyl]wyosine(37) in tRNA(Phe) + S-methyl-5'-thioadenosine + H(+)
- tRNA wybutosine-synthesizing protein 3 (EC 2.1.1.282), 2 proteins: 4-demethyl-7-[(3S)-3-amino-3-carboxypropyl]wyosine(37) in tRNA(Phe) + S-adenosyl-L-methionine = 7-[(3S)-3-amino-3-carboxypropyl]wyosine(37) in tRNA(Phe) + S-adenosyl-L-homocysteine + H(+)
- S-adenosyl-L-methionine-dependent tRNA 4-demethylwyosine synthase TYW1B (EC 4.1.3.44), 1 protein: N(1)-methylguanosine(37) in tRNA(Phe) + pyruvate + S-adenosyl-L-methionine = 4-demethylwyosine(37) in tRNA(Phe) + 5'-deoxyadenosine + L-methionine + CO2 + H2O
